Complex: NMDA receptor complex (GRIN1, GRIN2A, GRIN2C) heterotetramer
Species: Homo sapiens
Database: CORUM
Description: Neurotransmission mediated by diverse subtypes of N-methyl-D-aspartate receptors (NMDARs) is fundamental for basic brain functions and development as well as neuropsychiatric diseases and disorders. NMDARs are glycine- and glutamate-gated ion channels that exist as heterotetramers composed of GluN1, GluN2(A-D), or GluN3(A-B) (PMID: 36309015). NMDARs are obligate heterotetramers composed of GluN1 subunits in combination with GluN2 and/or GluN3 subunits (PMID: 25462293).
Synonyms: NR1-NR2A-NR2C complex, heterotetrameric
Functions: NMDA glutamate receptor activity; protein tetramerization; NMDA selective glutamate receptor signaling pathway
Disease: NMDA receptors has been implicated in many diseases and injuries including stroke, Parkinson’s disease, Huntington’s disease and schizophrenia (PMID: 16281028).
Drugs: Both memantine and ketamine inhibit NMDARs by occupying the NMDAR's ion channel and occluding current flow. Both drugs are open channel blockers: when the channel is closed, the drugs have little or no ability to enter an unblocked channel or to unbind after blocking the channel. Both drugs exhibit voltage dependence, entering the channel more quickly, leaving the channel more slowly, and inhibiting more effectively as a cell's membrane potential is hyperpolarized (PMID: 25462293). Acamprosate displayes only a weak antagonist activity against NMDA-induced currents in HEK-293 cells expressing NR1-1a/NR2A or NR1-1a/NR2B receptors (PMID: 11369029) and produces its anti-relapse effects via calcium (PMID: 24081303). The anticonvulsant felbamate blocks N-methyl-D-asparate (NMDA) receptors with NR1A subunit, and either the NR2A, NR2B or NR2C subunits (PMID: 10690753).
Cell line: HEK293 cells
Purification: electron microscopy; 3d repertoire
Reference: PMID 36309015

Subunits (3):
- GRIN2C (glutamate ionotropic receptor NMDA type subunit 2C): Glutamate receptor ionotropic, NMDA 2C; 1 copies
- GRIN1 (glutamate ionotropic receptor NMDA type subunit 1): Glutamate receptor ionotropic, NMDA 1; 2 copies
- GRIN2A (glutamate ionotropic receptor NMDA type subunit 2A): Glutamate receptor ionotropic, NMDA 2A; 1 copies
